Organism: Streptococcus pneumoniae serotype 19F (strain G54)

Sub-pathway: GMP from XMP (L-Gln route)
Step 1 of 1: GMP synthase [glutamine-hydrolyzing], gene guaA (SPG_1373), UniProt B5E5U0, EC 6.3.5.2
  XMP + L-glutamine + ATP + H2O = GMP + L-glutamate + AMP + diphosphate + 2 H(+) [RHEA:11680]
  Evidence for the pathway: by sequence model

Pathway: GMP biosynthesis (purine metabolism) in Streptococcus pneumoniae serotype 19F (strain G54).
